Pathway figure: Proposed metabolic pathways for the preservation in comparison between the cold storage (CS) method and high-pressure gas (HPG) method
Paper: Cardioprotection via Metabolism for Rat Heart Preservation Using the High-Pressure Gaseous Mixture of Carbon Monoxide and Oxygen. Chiharu Suzuki, et al. Int J Mol Sci. 2020 Nov;21(22):8858. PMC7700337, F5
Text mining of the figure suggests these Homo sapiens genes: CS

Caption: Schematic representation of proposed metabolic pathways for the preservation in comparison between the cold storage (CS) method and high-pressure gas (HPG) method. The CS preservation method is characterized by lactic acid production, a by-product of anaerobic metabolism, the polyol pathway that causes oxidative stress, and anaplerotic utilization of glutaminolysis. Conversely, the HPG preservation method is characterized by adenosine triphosphate (ATP) production and a shift in glucose metabolism toward the pentose phosphate pathway (PPP). PPP acceleration increases cellular reduced nicotinamide adenine dinucleotide phosphate (NADPH) amounts, providing reduced glutathione (GSH) that benefits reducing oxidative stress.
